Reaction: NADH + 2 H(+) + (6Z)-octadecenoate = cis-9-octadecenal + NAD(+) + H2O
Mass and charge balanced.

The same reaction in each source database:
- ModelSEED: H2O + NAD + 9-octadecenal = NADH + 2 H+ + Petroselinic acid

Names: aldehyde dehydrogenase [NAD(P)+]; ALDEHYDE-DEHYDROGENASE-NADORNOP+-RXN.c.metaexp.CPD-12667_CPD-8477_NAD_NADH; ALDH; aldehyde:NAD(P)+ oxidoreductase; aldehyde dehydrogenase [NAD(P)(+)]
EC numbers: 1.2.1.5 (aldehyde dehydrogenase [NAD(P)(+)])
Source identifiers: ModelSEED rxn36465
MetaNetX MNXR181782
